MNXR203293: reaction in the MetaNetX namespace

Reaction: NADH + a diphosphatidylglycerone + H(+) = a cardiolipin + NAD(+)
Mass and charge balanced.
Compounds:
- NADH (MNXM10; chebi:57945), C21H27N7O14P2, charge -2, SMILES NC(=O)C1=CN([C@@H]2O[C@H](COP(=O)([O-])OP(=O)([O-])OC[C@H]3O[C@@H](N4C=NC5=C4N=CN=C5N)[C@H](O)[C@@H]3O)[C@@H](O)[C@H]2O)C=CC1
- a diphosphatidylglycerone (MNXM1561396; chebi:231790), C13H14O17P2*4, charge -2, SMILES [*]C(=O)OC[C@H](COP(=O)([O-])OCC(=O)COP(=O)([O-])OC[C@@H](COC([*])=O)OC([*])=O)OC([*])=O
- H(+) (MNXM1; mnx:PROTON), H, charge 1, SMILES [H+]
- a cardiolipin (MNXM731149; chebi:62237), C13H16O17P2*4, charge -2, SMILES [*]C(=O)OC[C@H](COP(=O)([O-])OCC(O)COP(=O)([O-])OC[C@@H](COC([*])=O)OC([*])=O)OC([*])=O
- NAD(+) (MNXM8; chebi:57540), C21H26N7O14P2, charge -1, SMILES NC(=O)C1=CC=C[N+]([C@@H]2O[C@H](COP(=O)([O-])OP(=O)([O-])OC[C@H]3O[C@@H](N4C=NC5=C4N=CN=C5N)[C@H](O)[C@@H]3O)[C@@H](O)[C@H]2O)=C1

The same reaction in each source database:
- Rhea 81091: a cardiolipin + NAD(+) = a diphosphatidylglycerone + NADH + H(+)
